Hypothetical model of Ssk1-, Skn7-, and Hog1-mediated regulation of reproductive development in C
Histidine Kinase Two-Component Response Regulator Proteins Regulate Reproductive Development, Virulence, and Stress Responses of the Fungal Cereal Pathogens Cochliobolus heterostrophus and Gibberella zeae  . Shinichi Oide, et al. Eukaryot Cell. 2010 Dec;9(12):1867-1880. PMC3008274, F8

Hypothetical model of Ssk1-, Skn7-, and Hog1-mediated regulation of reproductive development in C. heterostrophus. Line width reflects significance of regulation. During vegetative growth, active Ssk1 positively regulates asexual sporulation in a Hog1-independent manner. During sexual reproduction, in contrast, active Ssk1 plays a major role in balancing the spore types in a manner that favors sexual development. Hog1 acts downstream of Ssk1 to control asexual and sexual development during sexual reproduction. It appears that the Hog1 pathway is under the control of active Skn7 as well, although Ssk1 is the predominant regulator of the pathway.
